ICOS (Homo sapiens): relations recorded in Comparative Toxicogenomics Database

ICOS is affected by aflatoxin B1 [PMID 27153756]; benzo[a]pyrene [PMID 21569818, 22316170, 27901495]; dieldrin [PMID 31068361]; disodium selenite [PMID 18175754]; nickel atom [PMID 23195993, 25583101]; paracetamol [PMID 26690555].